Organism: Prochlorococcus marinus subsp. pastoris (strain CCMP1986 / NIES-2087 / MED4)

Member: Phosphomethylpyrimidine synthase, gene thiC (PMM1611), UniProt Q7UZP7, EC 4.1.99.17
  5-amino-1-(5-phospho-beta-D-ribosyl)imidazole + S-adenosyl-L-methionine = 4-amino-2-methyl-5-(phosphooxymethyl)pyrimidine + CO + 5'-deoxyadenosine + formate + L-methionine + 3 H(+) [RHEA:24840]
  Cofactors: [4Fe-4S] cluster
  Evidence for the pathway: by sequence model
Member: Thiazole synthase, gene thiG (PMM1664), UniProt Q7UZJ9, EC 2.8.1.10
  [ThiS sulfur-carrier protein]-C-terminal-Gly-aminoethanethioate + 2-iminoacetate + 1-deoxy-D-xylulose 5-phosphate = [ThiS sulfur-carrier protein]-C-terminal Gly-Gly + 2-[(2R,5Z)-2-carboxy-4-methylthiazol-5(2H)-ylidene]ethyl phosphate + 2 H2O + H(+) [RHEA:26297]
  Location: Cytoplasm
  Evidence for the pathway: by sequence model

Sub-pathway: thiamine phosphate from 4-amino-2-methyl-5-diphosphomethylpyrimidine and 4-methyl-5-(2-phosphoethyl)-thiazole
Step 1 of 1: Thiamine-phosphate synthase, gene thiE (PMM1274), UniProt Q7V0I3, EC 2.5.1.3
  2-[(2R,5Z)-2-carboxy-4-methylthiazol-5(2H)-ylidene]ethyl phosphate + 4-amino-2-methyl-5-(diphosphooxymethyl)pyrimidine + 2 H(+) = thiamine phosphate + CO2 + diphosphate [RHEA:47844]
  2-(2-carboxy-4-methylthiazol-5-yl)ethyl phosphate + 4-amino-2-methyl-5-(diphosphooxymethyl)pyrimidine + 2 H(+) = thiamine phosphate + CO2 + diphosphate [RHEA:47848]
  4-methyl-5-(2-phosphooxyethyl)-thiazole + 4-amino-2-methyl-5-(diphosphooxymethyl)pyrimidine + H(+) = thiamine phosphate + diphosphate [RHEA:22328]
  Function: Condenses 4-methyl-5-(beta-hydroxyethyl)thiazole monophosphate (THZ-P) and 2-methyl-4-amino-5-hydroxymethyl pyrimidine pyrophosphate (HMP-PP) to form thiamine monophosphate (TMP).
  Evidence for the pathway: by sequence model

Pathway: thiamine diphosphate biosynthesis (cofactor biosynthesis) in Prochlorococcus marinus subsp. pastoris (strain CCMP1986 / NIES-2087 / MED4).
